Regulon: Lysine regulon
Organism: Lactobacillus johnsonii NCC 533
Source: RegPrecise 3
Regulator type: RNA regulatory element
Size: 2 genes in 1 operons
Method: comparative genomics reconstruction; positions are relative to the first gene's start codon
Biological process: Lysine biosynthesis
Effector: Lysine
Regulator family: RF00168
Regulog: Lysine - Lactobacillaceae

Regulated operons:
Operon lysX-lysY
  Element: CCAATGCAATAGAGG... at -289 (score 82.9)
  lysX (LJ0087): Predicted lysine ABC transporter, fusion of binding protein and permease protein
  lysY (LJ0086): Predicted lysine ABC transporter, ATPase component
